# glycogen degradation I (GLYCOCAT-PWY)

Organism: Pseudomonas aeruginosa PAO1
Source: PAMDB

## Proteins
Glucokinase (glk, PA3193); Glycogen phosphorylase (glgP, PA2144)

## Metabolites
Hydrogen ion; ADP; ATP; Water; phosphate; b-D-Glucose; β-D-glucose 6-phosphate; α-D-glucose 6-phosphate; α-D-glucopyranose 1-phosphate; Maltotriose; maltotetraose